# Mapk10 (mitogen activated protein kinase 10)

Organism: Rattus norvegicus
Source: PhosphoSitePlus regulatory sites

Modified sites with a known effect (1):
- T131 phosphorylation: ISLLNVFtPQKTLEE | domain Pkinase | process: apoptosis, induced | PMID 11823425

Protein type: EC 2.7.11.24; KINASE; Kinase, protein; Protein kinase, CMGC; Protein kinase, Ser/Thr (non-receptor)
UniProt: P49187
